Organism: Homo sapiens
Source: MitoCarta3.0 (Rath et al. 2021, PMID:33174596)

Members (3):
- PDF (peptide deformylase, mitochondrial): (matrix)
- METAP1D (methionyl aminopeptidase type 1D, mitochondrial): (matrix)
- MTFMT (mitochondrial methionyl-tRNA formyltransferase): (matrix)

Mitochondrial pathway: fMet processing
Parent terms: is a Translation
